Reaction catalysed:
- S-sulfanyl-L-cysteinyl-[protein] + uridine(34) in tRNA + AH2 + ATP = 2-thiouridine(34) in tRNA + L-cysteinyl-[protein] + A + AMP + diphosphate + H(+)
Rhea reactions: S-sulfanyl-L-cysteinyl-[protein] + uridine(34) in tRNA + AH2 + ATP = 2-thiouridine(34) in tRNA + L-cysteinyl-[protein] + A + AMP + diphosphate + H(+) (RHEA:47032)
Pathways recorded on its proteins:
- Cofactor biosynthesis; FAD biosynthesis; FAD from FMN (1)
- Cofactor biosynthesis; FMN biosynthesis; FMN from riboflavin (ATP route) (1)

Swiss-Prot proteins (729 in 708 organisms):
- Acaryochloris marina (strain MBIC 11017): mnmA (B0CE39)
- Acetivibrio thermocellus (strain ATCC 27405 / DSM 1237 / JCM 9322 / NBRC 103400 / NCIMB 10682 / NRRL B-4536 / VPI 7372) (Clostridium thermocellum): mnmA (A3DDC8)
- Acholeplasma laidlawii (strain PG-8A): mnmA (A9NFP7)
- Acidiphilium cryptum (strain JF-5): mnmA (A5FZD5)
- Acidithiobacillus ferrooxidans (strain ATCC 23270 / DSM 14882 / CIP 104768 / NCIMB 8455) (Ferrobacillus ferrooxidans (strain ATCC 23270)): mnmA (B7J5X6)
- Acidithiobacillus ferrooxidans (strain ATCC 53993 / BNL-5-31) (Leptospirillum ferrooxidans (ATCC 53993)): mnmA (B5ENY8)
- Acidobacterium capsulatum (strain ATCC 51196 / DSM 11244 / BCRC 80197 / JCM 7670 / NBRC 15755 / NCIMB 13165 / 161): mnmA (C1F792)
- Acidothermus cellulolyticus (strain ATCC 43068 / DSM 8971 / 11B): mnmA (A0LSQ2)
- Acidovorax ebreus (strain TPSY) (Diaphorobacter sp. (strain TPSY)): mnmA (B9MIA2)
- Acidovorax sp. (strain JS42): mnmA (A1WD47)
- Acinetobacter baumannii (strain AB0057): mnmA (B7I4K8)
- Acinetobacter baumannii (strain AB307-0294): mnmA (B7GZ21)
- Acinetobacter baumannii (strain ACICU): mnmA (B2HVN5)
- Acinetobacter baumannii (strain ATCC 17978 / DSM 105126 / CIP 53.77 / LMG 1025 / NCDC KC755 / 5377): mnmA (A3M7G3)
- Acinetobacter baumannii (strain AYE): mnmA (B0VBY5)
- Acinetobacter baumannii (strain SDF): mnmA (B0VUD6)
- Acinetobacter baylyi (strain ATCC 33305 / BD413 / ADP1): mnmA (Q6FCW2)
- Actinobacillus pleuropneumoniae serotype 3 (strain JL03): mnmA (B0BS63)
- Actinobacillus pleuropneumoniae serotype 5b (strain L20): mnmA (A3MYN0)
- Actinobacillus succinogenes (strain ATCC 55618 / DSM 22257 / CCUG 43843 / 130Z): mnmA (A6VLY4)
- Aeromonas hydrophila subsp. hydrophila (strain ATCC 7966 / DSM 30187 / BCRC 13018 / CCUG 14551 / JCM 1027 / KCTC 2358 / NCIMB 9240 / NCTC 8049): mnmA (A0KI53)
- Aeromonas salmonicida (strain A449): mnmA (A4SKS0)
- Afipia carboxidovorans (strain ATCC 49405 / DSM 1227 / KCTC 32145 / OM5) (Oligotropha carboxidovorans): mnmA (B6JCC3)
- Agrobacterium fabrum (strain C58 / ATCC 33970) (Agrobacterium tumefaciens (strain C58)): mnmA (Q8U9M5)
- Akkermansia muciniphila (strain ATCC BAA-835 / DSM 22959 / JCM 33894 / BCRC 81048 / CCUG 64013 / CIP 107961 / Muc): mnmA (B2UPK4)
- Albidiferax ferrireducens (strain ATCC BAA-621 / DSM 15236 / T118) (Rhodoferax ferrireducens): mnmA (Q21RZ7)
- Alcanivorax borkumensis (strain ATCC 700651 / DSM 11573 / NCIMB 13689 / SK2): mnmA (Q0VQ25)
- Aliarcobacter butzleri (strain RM4018) (Arcobacter butzleri): mnmA1 (A8ES35), mnmA2 (A8ES36)
- Aliivibrio fischeri (strain ATCC 700601 / ES114) (Vibrio fischeri): mnmA (Q5E3W7)
- Aliivibrio fischeri (strain MJ11) (Vibrio fischeri): mnmA (B5FG83)
- Alkalilimnicola ehrlichii (strain ATCC BAA-1101 / DSM 17681 / MLHE-1): mnmA (Q0A8N7)
- Alkaliphilus metalliredigens (strain QYMF): mnmA (A6TUB2)
- Alkaliphilus oremlandii (strain OhILAs) (Clostridium oremlandii (strain OhILAs)): mnmA (A8MEV9)
- Amoebophilus asiaticus (strain 5a2): mnmA (B3ETH8)
- Anaeromyxobacter dehalogenans (strain 2CP-C): mnmA (Q2IHX6)
- Anaeromyxobacter sp. (strain Fw109-5): mnmA (A7HCV7)
- Anaplasma marginale (strain St. Maries): mnmA (Q5PBB1)
- Anaplasma phagocytophilum (strain HZ): mnmA (Q2GJG8)
- Aquifex aeolicus (strain VF5): mnmA (O67274)
- Aromatoleum aromaticum (strain DSM 19018 / LMG 30748 / EbN1) (Azoarcus sp. (strain EbN1)): mnmA (Q5P7R7)
- Arthrobacter sp. (strain FB24): mnmA (A0JYI6)
- Aster yellows witches'-broom phytoplasma (strain AYWB): mnmA (Q2NIM9)
- Azoarcus olearius: mnmA (A1K983)
- Azorhizobium caulinodans (strain ATCC 43989 / DSM 5975 / JCM 20966 / LMG 6465 / NBRC 14845 / NCIMB 13405 / ORS 571): mnmA (A8HVS0)
- Bacillus anthracis: mnmA (Q81JE5)
- Bacillus cereus (strain ATCC 10987 / NRS 248): mnmA (Q730D7)
- Bacillus cereus (strain ATCC 14579 / DSM 31 / CCUG 7414 / JCM 2152 / NBRC 15305 / NCIMB 9373 / NCTC 2599 / NRRL B-3711): mnmA (Q812R6)
- Bacillus cereus (strain Q1): mnmA (B9IYG1)
- Bacillus cereus (strain ZK / E33L): mnmA (Q634E9)
- Bacillus cytotoxicus (strain DSM 22905 / CIP 110041 / 391-98 / NVH 391-98): mnmA (A7GT74)
- Bacillus licheniformis (strain ATCC 14580 / DSM 13 / JCM 2505 / CCUG 7422 / NBRC 12200 / NCIMB 9375 / NCTC 10341 / NRRL NRS-1264 / Gibson 46): mnmA (Q65GR9)
- Bacillus mycoides (strain KBAB4) (Bacillus weihenstephanensis): mnmA (A9VIM2)
- Bacillus pumilus (strain SAFR-032): mnmA (A8FFP0)
- Bacillus subtilis (strain 168): mnmA (O35020)
- Bacillus thuringiensis (strain Al Hakam): mnmA (A0RJ05)
- Bacillus thuringiensis subsp. konkukian (strain 97-27): mnmA (Q6HDD0)
- Bacillus velezensis (strain DSM 23117 / BGSC 10A6 / LMG 26770 / FZB42) (Bacillus amyloliquefaciens subsp. plantarum): mnmA (A7Z745)
- Bacteroides fragilis (strain ATCC 25285 / DSM 2151 / CCUG 4856 / JCM 11019 / LMG 10263 / NCTC 9343 / Onslow / VPI 2553 / EN-2): mnmA1 (Q5LIS5), mnmA2 (Q5LFN5), mnmA3 (Q5L8X6)
- Bacteroides fragilis (strain YCH46): mnmA1 (Q64ZW2), mnmA2 (Q64WG8), mnmA3 (Q64P39)
- Bacteroides thetaiotaomicron (strain ATCC 29148 / DSM 2079 / JCM 5827 / CCUG 10774 / NCTC 10582 / VPI-5482 / E50): mnmA1 (Q8ABF5), mnmA2 (Q8A2F1), mnmA3 (Q8A0Y3)
- Bartonella bacilliformis (strain ATCC 35685 / KC583 / Herrer 020/F12,63): mnmA (A1UTJ1)
- Bartonella henselae (strain ATCC 49882 / DSM 28221 / CCUG 30454 / Houston 1) (Rochalimaea henselae): mnmA (Q6G2J9)
- Bartonella quintana (strain Toulouse) (Rochalimaea quintana): mnmA (Q6FZ46)
- Bartonella tribocorum (strain DSM 28219 / CCUG 45778 / CIP 105476 / IBS 506): mnmA (A9IWH0)
- Baumannia cicadellinicola subsp. Homalodisca coagulata: mnmA (Q1LT51)
- Bdellovibrio bacteriovorus (strain ATCC 15356 / DSM 50701 / NCIMB 9529 / HD100): mnmA (Q6MLR7)
- Beijerinckia indica subsp. indica (strain ATCC 9039 / DSM 1715 / NCIMB 8712): mnmA (B2IBH3)
- Beutenbergia cavernae (strain ATCC BAA-8 / DSM 12333 / CCUG 43141 / JCM 11478 / NBRC 16432 / NCIMB 13614 / HKI 0122): mnmA (C5C2D6)
- Blochmanniella floridana: mnmA (Q7U353)
- Blochmanniella pennsylvanica (strain BPEN): mnmA (Q492R5)
- Bordetella avium (strain 197N): mnmA (Q2KZ71)
- Bordetella bronchiseptica (strain ATCC BAA-588 / NCTC 13252 / RB50) (Alcaligenes bronchisepticus): mnmA (Q7U387)
- Bordetella parapertussis (strain 12822 / ATCC BAA-587 / NCTC 13253): mnmA (Q7U375)
- Bordetella pertussis (strain Tohama I / ATCC BAA-589 / NCTC 13251): mnmA (Q7U359)
- Bordetella petrii (strain ATCC BAA-461 / DSM 12804 / CCUG 43448 / CIP 107267 / Se-1111R): mnmA (A9IQK6)
- Borrelia duttonii (strain Ly): mnmA (B5RMM8)
- Borrelia garinii subsp. bavariensis (strain ATCC BAA-2496 / DSM 23469 / PBi) (Borreliella bavariensis): mnmA (Q660I8)
- Borrelia hermsii (strain HS1 / DAH): mnmA (B2S125)
- Borrelia recurrentis (strain A1): mnmA (B5RQ24)
- Borrelia turicatae (strain 91E135): mnmA (A1R0A7)
- Borreliella afzelii (strain PKo) (Borrelia afzelii): mnmA (Q0SMH1)
- Borreliella burgdorferi (strain ATCC 35210 / DSM 4680 / CIP 102532 / B31) (Borrelia burgdorferi): mnmA (O51625)
- Borreliella burgdorferi (strain ZS7) (Borrelia burgdorferi): mnmA (B7J2N7)
- Bradyrhizobium diazoefficiens (strain JCM 10833 / BCRC 13528 / IAM 13628 / NBRC 14792 / USDA 110): mnmA (Q89ES7)
- Bradyrhizobium sp. (strain BTAi1 / ATCC BAA-1182): mnmA (A5ED38)
- Bradyrhizobium sp. (strain ORS 278): mnmA (A4Z082)
- Brucella abortus (strain 2308): mnmA (Q2YQB2)
- Brucella abortus (strain S19): mnmA (B2S746)
- Brucella abortus biovar 1 (strain 9-941): mnmA (Q57BT1)
- Brucella anthropi (strain ATCC 49188 / DSM 6882 / CCUG 24695 / JCM 21032 / LMG 3331 / NBRC 15819 / NCTC 12168 / Alc 37) (Ochrobactrum anthropi): mnmA (A6WZ88)
- Brucella canis (strain ATCC 23365 / NCTC 10854 / RM-666): mnmA (A9M700)
- Brucella melitensis biotype 1 (strain ATCC 23456 / CCUG 17765 / NCTC 10094 / 16M): mnmA (Q8YIL6)
- Brucella melitensis biotype 2 (strain ATCC 23457): mnmA (C0REM2)
- Brucella ovis (strain ATCC 25840 / 63/290 / NCTC 10512): mnmA (A5VRW1)
- Brucella suis (strain ATCC 23445 / NCTC 10510): mnmA (B0CI68)
- Brucella suis biovar 1 (strain 1330): mnmA (Q8CY38)
- Buchnera aphidicola subsp. Acyrthosiphon pisum (strain APS) (Acyrthosiphon pisum symbiotic bacterium): mnmA (P57349)
- Buchnera aphidicola subsp. Baizongia pistaciae (strain Bp): mnmA (P59460)
- Buchnera aphidicola subsp. Cinara cedri (strain Cc): mnmA (Q057R1)
- Buchnera aphidicola subsp. Schizaphis graminum (strain Sg): mnmA (Q8K9Q8)
- Burkholderia ambifaria (strain ATCC BAA-244 / DSM 16087 / CCUG 44356 / LMG 19182 / AMMD) (Burkholderia cepacia (strain AMMD)): mnmA (Q0BI73)
- Burkholderia ambifaria (strain MC40-6): mnmA (B1YTE9)
- Burkholderia cenocepacia (strain ATCC BAA-245 / DSM 16553 / LMG 16656 / NCTC 13227 / J2315 / CF5610) (Burkholderia cepacia (strain J2315)): mnmA (B4EE50)
- Burkholderia cenocepacia (strain HI2424): mnmA (A0K4M4)
- Burkholderia lata (strain ATCC 17760 / DSM 23089 / LMG 22485 / NCIMB 9086 / R18194 / 383): mnmA (Q39JI1)
- Burkholderia mallei (strain ATCC 23344): mnmA (Q62H98)
- Burkholderia mallei (strain NCTC 10229): mnmA (A2S5A6)
- Burkholderia mallei (strain NCTC 10247): mnmA (A3MP84)
- Burkholderia mallei (strain SAVP1): mnmA (A1V076)
- Burkholderia multivorans (strain ATCC 17616 / 249): mnmA (A9AH63)
- Burkholderia orbicola (strain AU 1054): mnmA (Q1BZ27)
- Burkholderia orbicola (strain MC0-3): mnmA (B1JVW3)
- Burkholderia pseudomallei (strain 1106a): mnmA (A3NZ55)
- Burkholderia pseudomallei (strain 1710b): mnmA (Q3JNT6)
- Burkholderia pseudomallei (strain 668): mnmA (A3NDE4)
- Burkholderia pseudomallei (strain K96243): mnmA (Q63QY5)
- Burkholderia thailandensis (strain ATCC 700388 / DSM 13276 / CCUG 48851 / CIP 106301 / E264): mnmA (Q2SZ45)
- Burkholderia vietnamiensis (strain G4 / LMG 22486) (Burkholderia cepacia (strain R1808)): mnmA (A4JBM2)
- Caenorhabditis elegans: mttu-1 (Q17440)
- Caldanaerobacter subterraneus subsp. tengcongensis (strain DSM 15242 / JCM 11007 / NBRC 100824 / MB4) (Thermoanaerobacter tengcongensis): mnmA1 (Q8RAH7), mnmA2 (Q8R7F0)
- Caldicellulosiruptor saccharolyticus (strain ATCC 43494 / DSM 8903 / Tp8T 6331): mnmA (A4XLP5)
- Campylobacter concisus (strain 13826): mnmA (A7ZEK1)
- Campylobacter curvus (strain 525.92): mnmA (A7GZX4)
- Campylobacter fetus subsp. fetus (strain 82-40): mnmA (A0RQY3)
- Campylobacter hominis (strain ATCC BAA-381 / DSM 21671 / CCUG 45161 / LMG 19568 / NCTC 13146 / CH001A): mnmA (A7I2L9)
- Campylobacter jejuni (strain RM1221): mnmA (Q5HXB2)
- Campylobacter jejuni subsp. doylei (strain ATCC BAA-1458 / RM4099 / 269.97): mnmA (A7H1D7)
- Campylobacter jejuni subsp. jejuni serotype O:2 (strain ATCC 700819 / NCTC 11168): mnmA (Q9PJ66)
- Campylobacter jejuni subsp. jejuni serotype O:23/36 (strain 81-176): mnmA (A1VXD7)
- Campylobacter jejuni subsp. jejuni serotype O:6 (strain 81116 / NCTC 11828): mnmA (A8FJL3)
- Campylobacter lari (strain RM2100 / D67 / ATCC BAA-1060): mnmA (B9KEW8)
- Carboxydothermus hydrogenoformans (strain ATCC BAA-161 / DSM 6008 / Z-2901): mnmA (Q3AA24)
- Caulobacter sp. (strain K31): mnmA (B0SWD8)
- Caulobacter vibrioides (strain ATCC 19089 / CIP 103742 / CB 15) (Caulobacter crescentus): mnmA (P58074)
- Cereibacter sphaeroides (strain ATCC 17023 / DSM 158 / JCM 6121 / CCUG 31486 / LMG 2827 / NBRC 12203 / NCIMB 8253 / ATH 2.4.1.) (Rhodobacter sphaeroides): mnmA (Q3J358)
- Cereibacter sphaeroides (strain ATCC 17025 / ATH 2.4.3) (Rhodobacter sphaeroides): mnmA (A4WTT2)
- Cereibacter sphaeroides (strain ATCC 17029 / ATH 2.4.9) (Rhodobacter sphaeroides): mnmA (A3PJ71)
- Cereibacter sphaeroides (strain KD131 / KCTC 12085) (Rhodobacter sphaeroides): mnmA (B9KR64)
- Chelativorans sp. (strain BNC1): mnmA (Q11G66)
- Chlamydia abortus (strain DSM 27085 / S26/3) (Chlamydophila abortus): mnmA (Q5L6D1)
- Chlamydia caviae (strain ATCC VR-813 / DSM 19441 / 03DC25 / GPIC) (Chlamydophila caviae): mnmA (Q820E9)
- Chlamydia felis (strain Fe/C-56) (Chlamydophila felis): mnmA (Q253W3)
- Chlamydia muridarum (strain MoPn / Nigg): mnmA (Q9PKA7)
- Chlamydia pneumoniae (Chlamydophila pneumoniae): mnmA (Q9Z8A5)
- Chlamydia trachomatis serovar A (strain ATCC VR-571B / DSM 19440 / HAR-13): mnmA (Q3KM75)
- Chlamydia trachomatis serovar D (strain ATCC VR-885 / DSM 19411 / UW-3/Cx): mnmA (O84289)
- Chlamydia trachomatis serovar L2 (strain ATCC VR-902B / DSM 19102 / 434/Bu): mnmA (B0B7K3)
- Chlamydia trachomatis serovar L2b (strain UCH-1/proctitis): mnmA (B0BBR8)
- Chlorobaculum tepidum (strain ATCC 49652 / DSM 12025 / NBRC 103806 / TLS) (Chlorobium tepidum): mnmA (Q8KBD3)
- Chlorobium chlorochromatii (strain CaD3): mnmA (Q3ATZ5)
- Chlorobium luteolum (strain DSM 273 / BCRC 81028 / 2530) (Pelodictyon luteolum): mnmA (Q3B625)
- Chlorobium phaeobacteroides (strain BS1): mnmA (B3EN11)
- Chlorobium phaeobacteroides (strain DSM 266 / SMG 266 / 2430): mnmA (A1BI85)
- Chlorobium phaeovibrioides (strain DSM 265 / 1930) (Prosthecochloris vibrioformis (strain DSM 265)): mnmA (A4SD47)
- Chloroflexus aggregans (strain MD-66 / DSM 9485): mnmA (B8G5F1)
- Chloroflexus aurantiacus (strain ATCC 29364 / DSM 637 / Y-400-fl): mnmA (B9LK98)
- Chloroflexus aurantiacus (strain ATCC 29366 / DSM 635 / J-10-fl): mnmA (A9WFH2)
- Christiangramia forsetii (strain DSM 17595 / CGMCC 1.15422 / KT0803) (Gramella forsetii): mnmA (A0M3J2)
- Chromobacterium violaceum (strain ATCC 12472 / DSM 30191 / JCM 1249 / CCUG 213 / NBRC 12614 / NCIMB 9131 / NCTC 9757 / MK): mnmA (Q7MBE1)
- Chromohalobacter israelensis (strain ATCC BAA-138 / DSM 3043 / CIP 106854 / NCIMB 13768 / 1H11) (Chromohalobacter salexigens): mnmA (Q1QUR7)
- Citrobacter koseri (strain ATCC BAA-895 / CDC 4225-83 / SGSC4696): mnmA (A8AHK2)
- Clavibacter michiganensis subsp. michiganensis (strain NCPPB 382): mnmA (A5CQU4)
- Clavibacter sepedonicus (Clavibacter michiganensis subsp. sepedonicus): mnmA (B0RGA6)
- Clostridioides difficile (strain 630) (Peptoclostridium difficile): mnmA (Q18BE2)
- Clostridium acetobutylicum (strain ATCC 824 / DSM 792 / JCM 1419 / IAM 19013 / LMG 5710 / NBRC 13948 / NRRL B-527 / VKM B-1787 / 2291 / W): mnmA (Q97GY2)
- Clostridium beijerinckii (strain ATCC 51743 / NCIMB 8052) (Clostridium acetobutylicum): mnmA (A6LSF2)
- Clostridium botulinum (strain ATCC 19397 / Type A): mnmA1 (A7FT69), mnmA2 (A7FXG3)
- Clostridium botulinum (strain Alaska E43 / Type E3): mnmA (B2V3V9)
- Clostridium botulinum (strain Eklund 17B / Type B): mnmA (B2THM7)
- Clostridium botulinum (strain Hall / ATCC 3502 / NCTC 13319 / Type A): mnmA1 (A5I123), mnmA2 (A5I5Y9)
- Clostridium botulinum (strain Langeland / NCTC 10281 / Type F): mnmA1 (A7GCM3), mnmA2 (A7GHC7)
- Clostridium botulinum (strain Loch Maree / Type A3): mnmA1 (B1KZE1), mnmA2 (B1KZJ2)
- Clostridium botulinum (strain Okra / Type B1): mnmA1 (B1ILH4), mnmA2 (B1IIY2)
- Clostridium kluyveri (strain ATCC 8527 / DSM 555 / NBRC 12016 / NCIMB 10680 / K1): mnmA (A5N749)
- Clostridium novyi (strain NT): mnmA (A0Q152)
- Clostridium perfringens (strain 13 / Type A): mnmA (Q8XJH3)
- Clostridium perfringens (strain ATCC 13124 / DSM 756 / JCM 1290 / NCIMB 6125 / NCTC 8237 / Type A): mnmA (Q0TPH2)
- Clostridium perfringens (strain SM101 / Type A): mnmA (Q0SS39)
- Clostridium tetani (strain Massachusetts / E88): mnmA1 (Q896F5), mnmA2 (Q894S7)
- Colwellia psychrerythraea (strain 34H / ATCC BAA-681) (Vibrio psychroerythus): mnmA (Q480B8)
- Corynebacterium aurimucosum (strain ATCC 700975 / DSM 44827 / CIP 107346 / CN-1) (Corynebacterium nigricans): mnmA (C3PFT7)
- Corynebacterium diphtheriae (strain ATCC 700971 / NCTC 13129 / Biotype gravis): mnmA (Q6NHQ7)
- Corynebacterium efficiens (strain DSM 44549 / YS-314 / AJ 12310 / JCM 11189 / NBRC 100395): mnmA (Q8FQ01)
- Corynebacterium glutamicum (strain ATCC 13032 / DSM 20300 / JCM 1318 / BCRC 11384 / CCUG 27702 / LMG 3730 / NBRC 12168 / NCIMB 10025 / NRRL B-2784 / 534): mnmA (Q8NR24)
- Corynebacterium glutamicum (strain R): mnmA (A4QDK1)
- Corynebacterium jeikeium (strain K411): mnmA (Q4JUL5)
- Corynebacterium kroppenstedtii (strain DSM 44385 / JCM 11950 / CIP 105744 / CCUG 35717): mnmA (C4LJJ9)
- Corynebacterium urealyticum (strain ATCC 43042 / DSM 7109): mnmA (B1VFZ9)
- Coxiella burnetii (strain CbuG_Q212) (Coxiella burnetii (strain Q212)): mnmA (B6IZW5)
- Coxiella burnetii (strain CbuK_Q154) (Coxiella burnetii (strain Q154)): mnmA (B6J7H5)
- Coxiella burnetii (strain Dugway 5J108-111): mnmA (A9KE87)
- Coxiella burnetii (strain RSA 331 / Henzerling II): mnmA (A9NDN1)
- Coxiella burnetii (strain RSA 493 / Nine Mile phase I): mnmA (Q820W2)
- Crocosphaera subtropica (strain ATCC 51142 / BH68) (Cyanothece sp. (strain ATCC 51142)): mnmA (B1X0U7)
- Cronobacter sakazakii (strain ATCC BAA-894) (Enterobacter sakazakii): mnmA (A7MFV2)
- Cupriavidus metallidurans (strain ATCC 43123 / DSM 2839 / NBRC 102507 / CH34) (Ralstonia metallidurans): mnmA (Q1LJ45)
- Cupriavidus necator (strain ATCC 17699 / DSM 428 / KCTC 22496 / NCIMB 10442 / H16 / Stanier 337) (Ralstonia eutropha): mnmA (Q0K720)
- Cupriavidus pinatubonensis (strain JMP 134 / LMG 1197) (Cupriavidus necator (strain JMP 134)): mnmA (Q46XF1)
- Cupriavidus taiwanensis (strain DSM 17343 / BCRC 17206 / CCUG 44338 / CIP 107171 / LMG 19424 / R1) (Ralstonia taiwanensis (strain LMG 19424)): mnmA (B3R6Q0)
- Cutibacterium acnes (strain DSM 16379 / KPA171202) (Propionibacterium acnes): mnmA (Q6A8Q1)
- Cytophaga hutchinsonii (strain ATCC 33406 / DSM 1761 / CIP 103989 / NBRC 15051 / NCIMB 9469 / D465): mnmA (Q11UP4)
- Dechloromonas aromatica (strain RCB): mnmA (Q47AW0)
- Dehalococcoides mccartyi (strain ATCC BAA-2100 / JCM 16839 / KCTC 5957 / BAV1): mnmA (A5FR85)
- Dehalococcoides mccartyi (strain ATCC BAA-2266 / KCTC 15142 / 195) (Dehalococcoides ethenogenes (strain 195)): mnmA (Q3Z8D8)
- Dehalococcoides mccartyi (strain CBDB1): mnmA (Q3ZXD7)
- Deinococcus geothermalis (strain DSM 11300 / CIP 105573 / AG-3a): mnmA (Q1J090)
- Deinococcus radiodurans (strain ATCC 13939 / DSM 20539 / JCM 16871 / CCUG 27074 / LMG 4051 / NBRC 15346 / NCIMB 9279 / VKM B-1422 / R1): mnmA (Q9RTK1)
- Delftia acidovorans (strain DSM 14801 / SPH-1): mnmA (A9BS40)
- Desulfitobacterium hafniense (strain Y51): mnmA (Q24US9)
- Desulforamulus reducens (strain ATCC BAA-1160 / DSM 100696 / MI-1) (Desulfotomaculum reducens): mnmA (A4J2K1)
- Desulforudis audaxviator (strain MP104C): mnmA (B1I677)
- Desulfosudis oleivorans (strain DSM 6200 / JCM 39069 / Hxd3) (Desulfococcus oleovorans): mnmA (A9A0S9)
- Desulfotalea psychrophila (strain LSv54 / DSM 12343): mnmA (Q6AIZ6)
- Dichelobacter nodosus (strain VCS1703A): mnmA (A5EVB4)
- Dictyostelium discoideum (Social amoeba): trmu (Q54I63)
- Dinoroseobacter shibae (strain DSM 16493 / NCIMB 14021 / DFL 12): mnmA (A8LK49)
- Drosophila melanogaster (Fruit fly): CG3021 (Q9W5B6)
- Ectopseudomonas mendocina (strain ymp) (Pseudomonas mendocina): mnmA (A4XUY9)
- Edwardsiella ictaluri (strain 93-146): mnmA (C5B8B9)
- Ehrlichia canis (strain Jake): mnmA (Q3YSN0)
- Ehrlichia chaffeensis (strain ATCC CRL-10679 / Arkansas): mnmA (Q2GFW6)
- Ehrlichia ruminantium (strain Gardel): mnmA (Q5FFJ0)
- Ehrlichia ruminantium (strain Welgevonden): mnmA (Q5HBV2)
- Ehrlichia sennetsu (strain ATCC VR-367 / Miyayama) (Neorickettsia sennetsu): mnmA (Q2GDU3)
- Endomicrobium trichonymphae: mnmA (B1GZY9)
- Enterobacter sp. (strain 638): mnmA (A4W9E5)
- Enterococcus faecalis (strain ATCC 700802 / V583): mnmA (Q820U1)
- Erythrobacter litoralis (strain HTCC2594): mnmA (Q2N6A6)
- Escherichia coli (strain ATCC 8739 / DSM 1576 / NBRC 3972 / NCIMB 8545 / WDCM 00012 / Crooks): mnmA (B1IUD4)
- Escherichia coli (strain K12 / DH10B): mnmA (B1XA43)
- Escherichia coli (strain K12): mnmA (P25745)
- Escherichia coli (strain SMS-3-5 / SECEC): mnmA (B1LI10)
- Escherichia coli (strain UTI89 / UPEC): mnmA (Q1RD20)
- Escherichia coli O139:H28 (strain E24377A / ETEC): mnmA (A7ZKS3)
- Escherichia coli O157:H7: mnmA (Q8X735)
- Escherichia coli O1:K1 / APEC: mnmA (A1AA27)
- Escherichia coli O6:H1 (strain CFT073 / ATCC 700928 / UPEC): mnmA (Q8CXZ8)
- Escherichia coli O6:K15:H31 (strain 536 / UPEC): mnmA (Q0TIU0)
- Escherichia coli O9:H4 (strain HS): mnmA (A7ZZ88)
- Exiguobacterium artemiae (strain DSM 17290 / CCUG 55495 / CIP 109462 / JCM 13490 / 255-15) (Exiguobacterium sibiricum): mnmA (B1YJE9)
- Fervidobacterium nodosum (strain ATCC 35602 / DSM 5306 / Rt17-B1): mnmA (A7HNX2)
- Finegoldia magna (strain ATCC 29328 / DSM 20472 / WAL 2508) (Peptostreptococcus magnus): mnmA (B0S3R4)
- Flavobacterium johnsoniae (strain ATCC 17061 / DSM 2064 / JCM 8514 / BCRC 14874 / CCUG 350202 / NBRC 14942 / NCIMB 11054 / UW101) (Cytophaga johnsonae): mnmA (A5FHA9)
- Flavobacterium psychrophilum (strain ATCC 49511 / DSM 21280 / CIP 103535 / JIP02/86): mnmA (A6H0G9)
- Francisella philomiragia subsp. philomiragia (strain ATCC 25017 / CCUG 19701 / FSC 153 / O#319-036): mnmA (B0TW32)
- Francisella tularensis subsp. holarctica (strain FTNF002-00 / FTA): mnmA (A7N9A5)
- Francisella tularensis subsp. holarctica (strain LVS): mnmA (Q2A5X5)
- Francisella tularensis subsp. holarctica (strain OSU18): mnmA (Q0BP64)
- Francisella tularensis subsp. mediasiatica (strain FSC147): mnmA (B2SEJ7)
- Francisella tularensis subsp. novicida (strain ATCC 15482 / CCUG 33449 / U112): mnmA (A0Q454)
- Francisella tularensis subsp. tularensis (strain FSC 198): mnmA (Q14FW2)
- Francisella tularensis subsp. tularensis (strain SCHU S4 / Schu 4): mnmA (Q5NEF9)
- Francisella tularensis subsp. tularensis (strain WY96-3418): mnmA (A4J081)
- Frankia alni (strain DSM 45986 / CECT 9034 / ACN14a): mnmA (Q0RDH6)
- Frankia casuarinae (strain DSM 45818 / CECT 9043 / HFP020203 / CcI3): mnmA (Q2J6U1)
- Fusobacterium nucleatum subsp. nucleatum (strain ATCC 25586 / DSM 15643 / BCRC 10681 / CIP 101130 / JCM 8532 / KCTC 2640 / LMG 13131 / VPI 4355): mnmA1 (Q8R5X3), mnmA2 (Q8R5Z5)
- Geobacillus kaustophilus (strain HTA426): mnmA1 (Q5L186), mnmA2 (Q5KWT8)
- Geobacillus thermodenitrificans (strain NG80-2): mnmA (A4IR87)
- Geobacter metallireducens (strain ATCC 53774 / DSM 7210 / GS-15): mnmA (Q39XA9)
- Geobacter sulfurreducens (strain ATCC 51573 / DSM 12127 / PCA): mnmA (Q74A22)
- Geotalea uraniireducens (strain Rf4) (Geobacter uraniireducens): mnmA (A5GE36)
- Gloeobacter violaceus (strain ATCC 29082 / PCC 7421): mnmA (Q7MBC9)
- Gloeothece citriformis (strain PCC 7424) (Cyanothece sp. (strain PCC 7424)): mnmA (B7KHE5)
- Gluconacetobacter diazotrophicus (strain ATCC 49037 / DSM 5601 / CCUG 37298 / CIP 103539 / LMG 7603 / PAl5): mnmA (A9HMI3)
- Gluconobacter oxydans (strain 621H) (Gluconobacter suboxydans): mnmA (Q5FR73)
- Haemophilus ducreyi (strain 35000HP / ATCC 700724): mnmA (Q7U342)
- Haemophilus influenzae (strain 86-028NP): mnmA (Q4QP16)
- Haemophilus influenzae (strain ATCC 51907 / DSM 11121 / KW20 / Rd): mnmA (P44551)
- Haemophilus influenzae (strain PittGG): mnmA (A5UFX6)
- Hahella chejuensis (strain KCTC 2396): mnmA (Q2SJL8)
- Halalkalibacterium halodurans (strain ATCC BAA-125 / DSM 18197 / FERM 7344 / JCM 9153 / C-125) (Bacillus halodurans): mnmA (Q9KDF2)
- Halorhodospira halophila (strain DSM 244 / SL1) (Ectothiorhodospira halophila (strain DSM 244 / SL1)): mnmA (A1WWV9)
- Halothermothrix orenii (strain H 168 / OCM 544 / DSM 9562): mnmA (B8CWH7)
- Helicobacter acinonychis (strain Sheeba): mnmA (Q17Z16)
- Helicobacter hepaticus (strain ATCC 51449 / 3B1): mnmA (Q7U320)
- Helicobacter pylori (strain ATCC 700392 / 26695) (Campylobacter pylori): mnmA (O25893)
- Helicobacter pylori (strain DSM 105292 / G27): mnmA (B5Z8Y2)
- Helicobacter pylori (strain HPAG1): mnmA (Q1CRS3)
- Helicobacter pylori (strain J99 / ATCC 700824) (Campylobacter pylori J99): mnmA (Q9ZJQ0)
- Helicobacter pylori (strain Shi470): mnmA (B2UV99)
- Heliobacterium modesticaldum (strain ATCC 51547 / Ice1): mnmA (B0TFA7)
- Herminiimonas arsenicoxydans: mnmA (A4G213)
- Herpetosiphon aurantiacus (strain ATCC 23779 / DSM 785 / 114-95): mnmA (A9AYA7)
- Histophilus somni (strain 129Pt) (Haemophilus somnus): mnmA (Q0I5Y6)
- Histophilus somni (strain 2336) (Haemophilus somnus): mnmA (B0UWF2)
- Hydrogenobaculum sp. (strain Y04AAS1): mnmA (B4U7E2)
- Hydrogenovibrio crunogenus (strain DSM 25203 / XCL-2) (Thiomicrospira crunogena): mnmA (Q31GM9)
- Hyphomonas neptunium (strain ATCC 15444): mnmA (Q0C4H3)
- Idiomarina loihiensis (strain ATCC BAA-735 / DSM 15497 / L2-TR): mnmA (Q5QYZ7)
- Jannaschia sp. (strain CCS1): mnmA (Q28PD8)
- Janthinobacterium sp. (strain Marseille) (Minibacterium massiliensis): mnmA (A6SUW6)
- Karelsulcia muelleri (strain GWSS) (Sulcia muelleri): mnmA (A8Z5W4)
- Kineococcus radiotolerans (strain ATCC BAA-149 / DSM 14245 / SRS30216): mnmA (A6W7K7)
- Klebsiella pneumoniae subsp. pneumoniae (strain ATCC 700721 / MGH 78578): mnmA (A6T7K3)
- Klebsiella variicola (strain 342) (Klebsiella pneumoniae): mnmA (B5XSN3)
- Kocuria rhizophila (strain ATCC 9341 / DSM 348 / NBRC 103217 / DC2201): mnmA (B2GL48)
- Koribacter versatilis (strain Ellin345): mnmA (Q1IPC9)
- Lachnoclostridium phytofermentans (strain ATCC 700394 / DSM 18823 / ISDg) (Clostridium phytofermentans): mnmA (A9KPI9)
- Lacticaseibacillus paracasei (strain ATCC 334 / BCRC 17002 / CCUG 31169 / CIP 107868 / KCTC 3260 / NRRL B-441) (Lactobacillus paracasei): mnmA (Q039P7)
- Lactiplantibacillus plantarum (strain ATCC BAA-793 / NCIMB 8826 / WCFS1) (Lactobacillus plantarum): mnmA (Q88V96)
- Lactobacillus acidophilus (strain ATCC 700396 / NCK56 / N2 / NCFM): mnmA (Q5FKU0)
- Lactobacillus delbrueckii subsp. bulgaricus (strain ATCC 11842 / DSM 20081 / BCRC 10696 / JCM 1002 / NBRC 13953 / NCIMB 11778 / NCTC 12712 / WDCM 00102 / Lb 14): mnmA (Q1GAS1)
- Lactobacillus delbrueckii subsp. bulgaricus (strain ATCC BAA-365 / Lb-18): mnmA (Q04B58)
- Lactobacillus gasseri (strain ATCC 33323 / DSM 20243 / BCRC 14619 / CIP 102991 / JCM 1131 / KCTC 3163 / NCIMB 11718 / NCTC 13722 / AM63): mnmA (Q042R4)
- Lactobacillus helveticus (strain DPC 4571): mnmA (A8YUQ2)
- Lactobacillus johnsonii (strain CNCM I-12250 / La1 / NCC 533): mnmA (Q74JW9)
- Lactococcus lactis subsp. cremoris (strain MG1363): mnmA (A2RLX1)
- Lactococcus lactis subsp. cremoris (strain SK11): mnmA (Q030C8)
- Lactococcus lactis subsp. lactis (strain IL1403) (Streptococcus lactis): mnmA (Q9CHA1)
- Latilactobacillus sakei subsp. sakei (strain 23K) (Lactobacillus sakei subsp. sakei): mnmA (Q38XI3)
- Lawsonia intracellularis (strain PHE/MN1-00): mnmA (Q1MRW7)
- Legionella pneumophila (strain Corby): mnmA (A5IBN1)
- Legionella pneumophila (strain Lens): mnmA (Q5WWV9)
- Legionella pneumophila (strain Paris): mnmA (Q5X5H6)
- Legionella pneumophila subsp. pneumophila (strain Philadelphia 1 / ATCC 33152 / DSM 7513): mnmA (Q5ZVQ1)
- Leifsonia xyli subsp. xyli (strain CTCB07): mnmA (Q6AEE4)
- Leptospira biflexa serovar Patoc (strain Patoc 1 / ATCC 23582 / Paris): mnmA (B0SPC6)
- Leptospira biflexa serovar Patoc (strain Patoc 1 / Ames): mnmA (B0SG84)
- Leptospira borgpetersenii serovar Hardjo-bovis (strain JB197): mnmA (Q04TZ4)
- Leptospira borgpetersenii serovar Hardjo-bovis (strain L550): mnmA (Q04ZN1)
- Leptospira interrogans serogroup Icterohaemorrhagiae serovar Lai (strain 56601): mnmA (Q8F625)
- Leptospira interrogans serogroup Icterohaemorrhagiae serovar copenhageni (strain Fiocruz L1-130): mnmA (Q72Q44)
- Leptothrix cholodnii (strain ATCC 51168 / LMG 8142 / SP-6) (Leptothrix discophora (strain SP-6)): mnmA (B1XX60)
- Levilactobacillus brevis (strain ATCC 367 / BCRC 12310 / CIP 105137 / JCM 1170 / LMG 11437 / NCIMB 947 / NCTC 947) (Lactobacillus brevis): mnmA (Q03QJ0)
- Ligilactobacillus salivarius (strain UCC118) (Lactobacillus salivarius): mnmA (Q1WTT7)
- Limosilactobacillus fermentum (strain NBRC 3956 / LMG 18251) (Lactobacillus fermentum): mnmA (B2GB92)
- Limosilactobacillus reuteri (strain DSM 20016) (Lactobacillus reuteri): mnmA (A5VJ48)
- Limosilactobacillus reuteri subsp. reuteri (strain JCM 1112) (Lactobacillus reuteri): mnmA (B2G6L9)
- Listeria innocua serovar 6a (strain ATCC BAA-680 / CLIP 11262): mnmA (Q92BK1)
- Listeria monocytogenes serotype 4a (strain HCC23): mnmA (B8DDZ8)
- Listeria monocytogenes serotype 4b (strain CLIP80459): mnmA (C1KVF9)
- Listeria monocytogenes serotype 4b (strain F2365): mnmA (Q71ZF8)
- Listeria monocytogenes serovar 1/2a (strain ATCC BAA-679 / EGD-e): mnmA (Q8Y714)
- Listeria welshimeri serovar 6b (strain ATCC 35897 / DSM 20650 / CCUG 15529 / CIP 8149 / NCTC 11857 / SLCC 5334 / V8): mnmA (A0AIW1)
- Lysinibacillus sphaericus (strain C3-41): mnmA (B1HUL3)
- Magnetococcus marinus (strain ATCC BAA-1437 / JCM 17883 / MC-1): mnmA (A0L678)
- Malacoplasma penetrans (strain HF-2) (Mycoplasma penetrans): mnmA (Q8CXQ3)
- Mannheimia succiniciproducens (strain KCTC 0769BP / MBEL55E): mnmA (Q65VV2)

This is EC 2.8.1.13, tRNA-uridine 2-sulfurtransferase.
Class: Transferases (EC 2.-.-.-) > Transferring sulfur-containing groups (EC 2.8.-.-) > Sulfurtransferases (EC 2.8.1.-)
Comments:
- The enzyme, found in bacteria, catalyzes formation of the 2-thiouridine modification in the wobble position of tRNA(Gln), tRNA(Lys) and tRNA(Glu). (part 1 of 2)
